myxothiazol
Bos taurus, Comparative Toxicogenomics Database, MeSH C030517

Myxothiazol affects the expression of protein:
- HMOX1 (PMID 19131585)

Effects on cell and tissue processes:
- myxothiazol results in increased superoxide anion generation, in Aorta, Endothelial Cells, Cells, Cultured (PMID 20106845)
